ZHX2: innate immunity interactions
Curated in InnateDB. Organism: Homo sapiens.

APP physically associates with ZHX2 (physical association). protein array, PMID 21832049